MNXR119153: reaction in the MetaNetX namespace

Reaction: tellurite + a reduced two electron carrier = elemental tellurium + Acceptor
Not balanced or not checked.
EC numbers: 1.97.1

The same reaction in each source database:
- MetaCyc RXN-15119: tellurite + a reduced two electron carrier => Te0 + an oxidized electron carrier
